RHEA:19989: S-methyl-5-thioribose-1-phosphate isomerase (part 1 of 2)

Enzyme classification: EC 5.3.1.23, S-methyl-5-thioribose-1-phosphate isomerase
Equation: 5-(methylsulfanyl)-alpha-D-ribose 1-phosphate = 5-(methylsulfanyl)-D-ribulose 1-phosphate
Left side:
- 5-(methylsulfanyl)-alpha-D-ribose 1-phosphate [S-methyl-5-thio-α-D-ribose 1-phosphate(2−)]: CHEBI:58533; formula C6H11O7PS, charge -2; SMILES CSC[C@H]1O[C@H](OP(=O)([O-])[O-])[C@H](O)[C@@H]1O
Right side:
- 5-(methylsulfanyl)-D-ribulose 1-phosphate [S-methyl-5-thio-D-ribulose 1-phosphate(2−)]: CHEBI:58548; formula C6H11O7PS, charge -2; SMILES CSC[C@@H](O)[C@@H](O)C(=O)COP(=O)([O-])[O-]
Reaction SMILES (left to right): CSC[C@H]1O[C@H](OP(=O)([O-])[O-])[C@H](O)[C@@H]1O>>CSC[C@@H](O)[C@@H](O)C(=O)COP(=O)([O-])[O-]
Status: approved, chemically balanced.
Gene Ontology function: GO:0046523 S-methyl-5-thioribose-1-phosphate isomerase activity
Cross-references: MetaCyc 5.3.1.23-RXN; Reactome R-HSA-1237096.3; Reactome R-HSA-1299507.3; KEGG R04420

Enzymes curated in Swiss-Prot (294 proteins, 292 organisms):
- Escherichia coli O45:K1 (strain S88 / ExPEC): mtnA, Methylthioribose-1-phosphate isomerase (B7MMH6; physiological direction left-to-right; experimental; PMID:31950558)
- Rhodospirillum rubrum (strain ATCC 11170 / ATH 1.1.1 / DSM 467 / LMG 4362 / NCIMB 8255 / S1): mtnA, Methylthioribose-1-phosphate isomerase (Q2RXI0; physiological direction left-to-right; experimental; PMID:23042035, PMID:31950558)
- Acaryochloris marina (strain MBIC 11017): mtnA, Methylthioribose-1-phosphate isomerase (B0C8J2; by sequence model)
- Acetivibrio thermocellus (strain ATCC 27405 / DSM 1237 / JCM 9322 / NBRC 103400 / NCIMB 10682 / NRRL B-4536 / VPI 7372) (Clostridium thermocellum): mtnA, Methylthioribose-1-phosphate isomerase (A3DD27; by sequence model)
- Acidiphilium cryptum (strain JF-5): mtnA, Methylthioribose-1-phosphate isomerase (A5FUV7; by sequence model)
- Aedes aegypti (Yellowfever mosquito) (Culex aegypti): AAEL013828, Methylthioribose-1-phosphate isomerase (Q16I17; by sequence model)
- Aeropyrum pernix (strain ATCC 700893 / DSM 11879 / JCM 9820 / NBRC 100138 / K1): APE_0686, Putative methylthioribose-1-phosphate isomerase (Q9YE84; by sequence model)
- Ajellomyces capsulatus (strain G186AR / H82 / ATCC MYA-2454 / RMSCC 2432) (Darling's disease fungus) (Histoplasma capsulatum): MRI1, Methylthioribose-1-phosphate isomerase (C0P108; by sequence model)
- Ajellomyces dermatitidis (strain ER-3 / ATCC MYA-2586) (Blastomyces dermatitidis): MRI1, Methylthioribose-1-phosphate isomerase (C5GGE5; by sequence model)
- Albidiferax ferrireducens (strain ATCC BAA-621 / DSM 15236 / T118) (Rhodoferax ferrireducens): mtnA, Methylthioribose-1-phosphate isomerase (Q21S04; by sequence model)
- Alcanivorax borkumensis (strain ATCC 700651 / DSM 11573 / NCIMB 13689 / SK2): mtnA, Methylthioribose-1-phosphate isomerase (Q0VPK6; by sequence model)
- Alkalilimnicola ehrlichii (strain ATCC BAA-1101 / DSM 17681 / MLHE-1): mtnA, Methylthioribose-1-phosphate isomerase (Q0AA70; by sequence model)
- Anaeromyxobacter dehalogenans (strain 2CP-C): mtnA, Methylthioribose-1-phosphate isomerase (Q2IH96; by sequence model)
- Anaeromyxobacter sp. (strain Fw109-5): mtnA, Methylthioribose-1-phosphate isomerase (A7HIG6; by sequence model)
- Anaeromyxobacter sp. (strain K): mtnA, Methylthioribose-1-phosphate isomerase (B4UIU8; by sequence model)
- Anopheles gambiae (African malaria mosquito): AGAP001589, Methylthioribose-1-phosphate isomerase (Q7PKS9; by sequence model)
- Aquifex aeolicus (strain VF5): mtnA, Methylthioribose-1-phosphate isomerase (O67879)
- Arabidopsis thaliana (Mouse-ear cress): At2g05830, Methylthioribose-1-phosphate isomerase (Q9ZUG4; by sequence model)
- Archaeoglobus fulgidus (strain ATCC 49558 / DSM 4304 / JCM 9628 / NBRC 100126 / VC-16): AF_0370, Putative methylthioribose-1-phosphate isomerase (O29877; by sequence model)
- Arthroderma otae (strain ATCC MYA-4605 / CBS 113480) (Microsporum canis): MRI1, Methylthioribose-1-phosphate isomerase (C5FY68; by sequence model)
- Aspergillus clavatus (strain ATCC 1007 / CBS 513.65 / DSM 816 / NCTC 3887 / NRRL 1 / QM 1276 / 107): mri1, Methylthioribose-1-phosphate isomerase (A1CGN9; by sequence model)
- Aspergillus fischeri (strain ATCC 1020 / DSM 3700 / CBS 544.65 / FGSC A1164 / JCM 1740 / NRRL 181 / WB 181) (Neosartorya fischeri): mri1, Methylthioribose-1-phosphate isomerase (A1CY38; by sequence model)
- Aspergillus fumigatus (strain ATCC MYA-4609 / CBS 101355 / FGSC A1100 / Af293) (Neosartorya fumigata): mri1, Methylthioribose-1-phosphate isomerase (Q4WNI1; by sequence model)
- Aspergillus fumigatus (strain CBS 144.89 / FGSC A1163 / CEA10) (Neosartorya fumigata): mri1, Methylthioribose-1-phosphate isomerase (B0Y5C3; by sequence model)
- Aspergillus nidulans (strain FGSC A4 / ATCC 38163 / CBS 112.46 / NRRL 194 / M139) (Emericella nidulans): mri1, Methylthioribose-1-phosphate isomerase (Q5B590; by sequence model)
- Aspergillus oryzae (strain ATCC 42149 / RIB 40) (Yellow koji mold): mri1, Methylthioribose-1-phosphate isomerase (Q2UIM3; by sequence model)
- Aspergillus terreus (strain NIH 2624 / FGSC A1156): mri1, Methylthioribose-1-phosphate isomerase (Q0CFY3; by sequence model)
- Azotobacter vinelandii (strain DJ / ATCC BAA-1303): mtnA, Methylthioribose-1-phosphate isomerase (C1DRQ7; by sequence model)
- Bacillus anthracis: mtnA, Methylthioribose-1-phosphate isomerase (Q81MJ6; by sequence model)
- Bacillus cereus (strain ATCC 10987 / NRS 248): mtnA, Methylthioribose-1-phosphate isomerase (Q731R7; by sequence model)
- Bacillus cereus (strain ATCC 14579 / DSM 31 / CCUG 7414 / JCM 2152 / NBRC 15305 / NCIMB 9373 / NCTC 2599 / NRRL B-3711): mtnA, Methylthioribose-1-phosphate isomerase (Q819F2; by sequence model)
- Bacillus cereus (strain ZK / E33L): mtnA, Methylthioribose-1-phosphate isomerase (Q635P7; by sequence model)
- Bacillus cytotoxicus (strain DSM 22905 / CIP 110041 / 391-98 / NVH 391-98): mtnA, Methylthioribose-1-phosphate isomerase (A7GS56; by sequence model)
- Bacillus licheniformis (strain ATCC 14580 / DSM 13 / JCM 2505 / CCUG 7422 / NBRC 12200 / NCIMB 9375 / NCTC 10341 / NRRL NRS-1264 / Gibson 46): mtnA, Methylthioribose-1-phosphate isomerase (Q65KK2; by sequence model)
- Bacillus mycoides (strain KBAB4) (Bacillus weihenstephanensis): mtnA, Methylthioribose-1-phosphate isomerase (A9VFD5; by sequence model)
- Bacillus pumilus (strain SAFR-032): mtnA, Methylthioribose-1-phosphate isomerase (A8FCG5; by sequence model)
- Bacillus subtilis (strain 168): mtnA, Methylthioribose-1-phosphate isomerase (O31662; by sequence model)
- Bacillus thuringiensis (strain Al Hakam): mtnA, Methylthioribose-1-phosphate isomerase (A0RI38; by sequence model)
- Bacillus thuringiensis serovar kurstaki (strain ATCC 35866 / NRRL B-4488 / HD73): drdI, 5-deoxyribose 1-phosphate isomerase (P0DTQ1; curator inference; PMID:30082730)
- Bacillus thuringiensis subsp. konkukian (strain 97-27): mtnA, Methylthioribose-1-phosphate isomerase (Q6HED3; by sequence model)
- Bacillus velezensis (strain DSM 23117 / BGSC 10A6 / LMG 26770 / FZB42) (Bacillus amyloliquefaciens subsp. plantarum): mtnA, Methylthioribose-1-phosphate isomerase (A7Z3X0; by sequence model)
- Blastomyces gilchristii (strain SLH14081) (Blastomyces dermatitidis): MRI1, Methylthioribose-1-phosphate isomerase (C5JGS0; by sequence model)
- Bombyx mori (Silk moth): Methylthioribose-1-phosphate isomerase (Q0ZB81; by sequence model)
- Bos taurus (Bovine): MRI1, Methylthioribose-1-phosphate isomerase (Q2NL31; by sequence model)
- Botrytis cinerea (strain B05.10) (Noble rot fungus) (Botryotinia fuckeliana): mri1, Methylthioribose-1-phosphate isomerase (A6RHT9; by sequence model)
- Brucella anthropi (strain ATCC 49188 / DSM 6882 / CCUG 24695 / JCM 21032 / LMG 3331 / NBRC 15819 / NCTC 12168 / Alc 37) (Ochrobactrum anthropi): mtnA, Methylthioribose-1-phosphate isomerase (A6X8E9; by sequence model)
- Caenorhabditis briggsae: CBG11572, Methylthioribose-1-phosphate isomerase (A8XDI8; by sequence model)
- Caenorhabditis elegans: C01G10.9, Methylthioribose-1-phosphate isomerase (Q93169; by sequence model)
- Caldanaerobacter subterraneus subsp. tengcongensis (strain DSM 15242 / JCM 11007 / NBRC 100824 / MB4) (Thermoanaerobacter tengcongensis): mtnA, Methylthioribose-1-phosphate isomerase (Q8R9L7; by sequence model)
- Caldicellulosiruptor saccharolyticus (strain ATCC 43494 / DSM 8903 / Tp8T 6331): mtnA, Methylthioribose-1-phosphate isomerase (A4XKS3; by sequence model)
- Candida albicans (strain SC5314 / ATCC MYA-2876) (Yeast): MRI1, Methylthioribose-1-phosphate isomerase (Q5AD59; by sequence model)
- Candida albicans (strain WO-1) (Yeast): MRI1, Methylthioribose-1-phosphate isomerase (C4YJ78; by sequence model)
- Candida dubliniensis (strain CD36 / ATCC MYA-646 / CBS 7987 / NCPF 3949 / NRRL Y-17841) (Yeast): MRI1, Methylthioribose-1-phosphate isomerase (B9WAG5; by sequence model)
- Candida glabrata (strain ATCC 2001 / BCRC 20586 / JCM 3761 / NBRC 0622 / NRRL Y-65 / CBS 138) (Yeast) (Nakaseomyces glabratus): MRI1, Methylthioribose-1-phosphate isomerase (Q6FVY2; by sequence model)
- Candida tropicalis (strain ATCC MYA-3404 / T1) (Yeast): MRI1, Methylthioribose-1-phosphate isomerase (C5M614; by sequence model)
- Carboxydothermus hydrogenoformans (strain ATCC BAA-161 / DSM 6008 / Z-2901): mtnA, Methylthioribose-1-phosphate isomerase (Q3ABU6; by sequence model)
- Cereibacter sphaeroides (strain KD131 / KCTC 12085) (Rhodobacter sphaeroides): mtnA, Methylthioribose-1-phosphate isomerase (B9KQ55; by sequence model)
- Chaetomium globosum (strain ATCC 6205 / CBS 148.51 / DSM 1962 / NBRC 6347 / NRRL 1970) (Soil fungus): MRI1, Methylthioribose-1-phosphate isomerase (Q2GM68; by sequence model)
- Chlorobaculum tepidum (strain ATCC 49652 / DSM 12025 / NBRC 103806 / TLS) (Chlorobium tepidum): mtnA, Methylthioribose-1-phosphate isomerase (Q8KBH1; by sequence model)
- Chloroflexus aurantiacus (strain ATCC 29364 / DSM 637 / Y-400-fl): mtnA, Methylthioribose-1-phosphate isomerase (B9LBK4; by sequence model)
- Chloroflexus aurantiacus (strain ATCC 29366 / DSM 635 / J-10-fl): mtnA, Methylthioribose-1-phosphate isomerase (A9WGQ8; by sequence model)
- Citrifermentans bemidjiense (strain ATCC BAA-1014 / DSM 16622 / JCM 12645 / Bem) (Geobacter bemidjiensis): mtnA, Methylthioribose-1-phosphate isomerase (B5ED21; by sequence model)
- Citrobacter koseri (strain ATCC BAA-895 / CDC 4225-83 / SGSC4696): mtnA, Methylthioribose-1-phosphate isomerase (A8ANI3; by sequence model)
- Clavispora lusitaniae (strain ATCC 42720) (Yeast) (Candida lusitaniae): MRI1, Methylthioribose-1-phosphate isomerase (C4YC37; by sequence model)
- Coccidioides posadasii (strain C735) (Valley fever fungus): MRI1, Methylthioribose-1-phosphate isomerase (C5PBM5; by sequence model)
- Crocosphaera subtropica (strain ATCC 51142 / BH68) (Cyanothece sp. (strain ATCC 51142)): mtnA, Methylthioribose-1-phosphate isomerase (B1WQH2; by sequence model)
- Cronobacter sakazakii (strain ATCC BAA-894) (Enterobacter sakazakii): mtnA, Methylthioribose-1-phosphate isomerase (A7MKX3; by sequence model)
- Cryptococcus deneoformans (strain B-3501A) (Cryptococcus neoformans var. neoformans serotype D): MRI1, Methylthioribose-1-phosphate isomerase (P0CN41; by sequence model)
- Cryptococcus deneoformans (strain JEC21 / ATCC MYA-565) (Cryptococcus neoformans var. neoformans serotype D): MRI1, Methylthioribose-1-phosphate isomerase (P0CN40; by sequence model)
- Danio rerio (Zebrafish) (Brachydanio rerio): mri1, Methylthioribose-1-phosphate isomerase (A9JRE2; by sequence model)
- Debaryomyces hansenii (strain ATCC 36239 / CBS 767 / BCRC 21394 / JCM 1990 / NBRC 0083 / IGC 2968) (Yeast) (Torulaspora hansenii): MRI1, Methylthioribose-1-phosphate isomerase (Q6BZH5; by sequence model)
- Dechloromonas aromatica (strain RCB): mtnA, Methylthioribose-1-phosphate isomerase (Q47AR7; by sequence model)
- Dehalococcoides mccartyi (strain ATCC BAA-2100 / JCM 16839 / KCTC 5957 / BAV1): mtnA, Methylthioribose-1-phosphate isomerase (A5FRU8; by sequence model)
- Dehalococcoides mccartyi (strain ATCC BAA-2266 / KCTC 15142 / 195) (Dehalococcoides ethenogenes (strain 195)): mtnA, Methylthioribose-1-phosphate isomerase (Q3Z937; by sequence model)
- Dehalococcoides mccartyi (strain CBDB1): mtnA, Methylthioribose-1-phosphate isomerase (Q3ZZT1; by sequence model)
- Desulfatibacillum aliphaticivorans: mtnA, Methylthioribose-1-phosphate isomerase (B8FLU0; by sequence model)
- Desulfitobacterium hafniense (strain DSM 10664 / DCB-2): mtnA, Methylthioribose-1-phosphate isomerase (B8FRM1; by sequence model)
- Desulfitobacterium hafniense (strain Y51): mtnA, Methylthioribose-1-phosphate isomerase (Q24UA0; by sequence model)
- Desulforamulus reducens (strain ATCC BAA-1160 / DSM 100696 / MI-1) (Desulfotomaculum reducens): mtnA, Methylthioribose-1-phosphate isomerase (A4J678; by sequence model)
- Desulforudis audaxviator (strain MP104C): mtnA, Methylthioribose-1-phosphate isomerase (B1I2P1; by sequence model)
- Desulfosudis oleivorans (strain DSM 6200 / JCM 39069 / Hxd3) (Desulfococcus oleovorans): mtnA, Methylthioribose-1-phosphate isomerase (A8ZYA5; by sequence model)
- Desulfovibrio desulfuricans (strain ATCC 27774 / DSM 6949 / MB): mtnA, Methylthioribose-1-phosphate isomerase (B8J4S7; by sequence model)
- Drosophila ananassae (Fruit fly): GF17194, Methylthioribose-1-phosphate isomerase (B3M098; by sequence model)
- Drosophila erecta (Fruit fly): GG11866, Methylthioribose-1-phosphate isomerase (B3P538; by sequence model)
- Drosophila grimshawi (Hawaiian fruit fly) (Idiomyia grimshawi): GH21593, Methylthioribose-1-phosphate isomerase (B4JRX2; by sequence model)
- Drosophila melanogaster (Fruit fly): Mri1, Methylthioribose-1-phosphate isomerase 1 (Q9V9X4; by sequence model)
- Drosophila mojavensis (Fruit fly): GI10562, Methylthioribose-1-phosphate isomerase (B4K8A4; by sequence model)
- Drosophila persimilis (Fruit fly): GL27236, Methylthioribose-1-phosphate isomerase (B4GYU1; by sequence model)
- Drosophila pseudoobscura pseudoobscura (Fruit fly): GA10928, Methylthioribose-1-phosphate isomerase (Q29BB3; by sequence model)
- Drosophila sechellia (Fruit fly): GM12085, Methylthioribose-1-phosphate isomerase (B4I029; by sequence model)
- Drosophila simulans (Fruit fly): GD16414, Methylthioribose-1-phosphate isomerase (B4QSM8; by sequence model)
- Drosophila virilis (Fruit fly): GJ22917, Methylthioribose-1-phosphate isomerase (B4LWZ8; by sequence model)
- Drosophila willistoni (Fruit fly): GK22419, Methylthioribose-1-phosphate isomerase (B4NG41; by sequence model)
- Drosophila yakuba (Fruit fly): GE23315, Methylthioribose-1-phosphate isomerase (B4PNE2; by sequence model)
- Ectopseudomonas mendocina (strain ymp) (Pseudomonas mendocina): mtnA, Methylthioribose-1-phosphate isomerase (A4XTE5; by sequence model)
- Enterobacter sp. (strain 638): mtnA, Methylthioribose-1-phosphate isomerase (A4W7Z1; by sequence model)
- Eremothecium gossypii (strain ATCC 10895 / CBS 109.51 / FGSC 9923 / NRRL Y-1056) (Yeast) (Ashbya gossypii): MRI1, Methylthioribose-1-phosphate isomerase (Q75EI1; by sequence model)
- Escherichia coli O17:K52:H18 (strain UMN026 / ExPEC): mtnA, Methylthioribose-1-phosphate isomerase (B7NGT8; by sequence model)
- Exiguobacterium artemiae (strain DSM 17290 / CCUG 55495 / CIP 109462 / JCM 13490 / 255-15) (Exiguobacterium sibiricum): mtnA, Methylthioribose-1-phosphate isomerase (B1YIY4; by sequence model)
- Fervidobacterium nodosum (strain ATCC 35602 / DSM 5306 / Rt17-B1): mtnA, Methylthioribose-1-phosphate isomerase (A7HN79; by sequence model)
- Fusarium vanettenii (strain ATCC MYA-4622 / CBS 123669 / FGSC 9596 / NRRL 45880 / 77-13-4) (Fusarium solani subsp. pisi): MRI1, Methylthioribose-1-phosphate isomerase (C7Z638; by sequence model)
- Gemmatimonas aurantiaca (strain DSM 14586 / JCM 11422 / NBRC 100505 / T-27): mtnA, Methylthioribose-1-phosphate isomerase (C1A6J9; by sequence model)
- Geobacillus kaustophilus (strain HTA426): mtnA, Methylthioribose-1-phosphate isomerase (Q5L1E6; by sequence model)
- Geobacillus sp. (strain WCH70): mtnA, Methylthioribose-1-phosphate isomerase (C5D7U5; by sequence model)
- Geobacillus thermodenitrificans (strain NG80-2): mtnA, Methylthioribose-1-phosphate isomerase (A4ILL1; by sequence model)
- Geobacter metallireducens (strain ATCC 53774 / DSM 7210 / GS-15): mtnA, Methylthioribose-1-phosphate isomerase (Q39ZK3; by sequence model)
- Geobacter sp. (strain M21): mtnA, Methylthioribose-1-phosphate isomerase (C6E6Z4; by sequence model)
- Geobacter sulfurreducens (strain ATCC 51573 / DSM 12127 / PCA): mtnA, Methylthioribose-1-phosphate isomerase (Q746Y8; by sequence model)
- Geotalea daltonii (strain DSM 22248 / JCM 15807 / FRC-32) (Geobacter daltonii): mtnA, Methylthioribose-1-phosphate isomerase (B9LZ20; by sequence model)
- Geotalea uraniireducens (strain Rf4) (Geobacter uraniireducens): mtnA, Methylthioribose-1-phosphate isomerase (A5G9J7; by sequence model)
- Gloeobacter violaceus (strain ATCC 29082 / PCC 7421): mtnA, Methylthioribose-1-phosphate isomerase (Q7NP62; by sequence model)
- Gluconobacter oxydans (strain 621H) (Gluconobacter suboxydans): mtnA, Methylthioribose-1-phosphate isomerase (Q5FQK0; by sequence model)
- Hahella chejuensis (strain KCTC 2396): mtnA, Methylthioribose-1-phosphate isomerase (Q2SE63; by sequence model)
- Halorhodospira halophila (strain DSM 244 / SL1) (Ectothiorhodospira halophila (strain DSM 244 / SL1)): mtnA, Methylthioribose-1-phosphate isomerase (A1WUJ7; by sequence model)
- Heliobacterium modesticaldum (strain ATCC 51547 / Ice1): mtnA, Methylthioribose-1-phosphate isomerase (B0TH58; by sequence model)
- Herpetosiphon aurantiacus (strain ATCC 23779 / DSM 785 / 114-95): mtnA, Methylthioribose-1-phosphate isomerase (A9AYL1; by sequence model)
- Histoplasma mississippiense (Darling's disease fungus): MRI1, Methylthioribose-1-phosphate isomerase (A6R364; by sequence model)
- Homo sapiens (Human): MRI1, Methylthioribose-1-phosphate isomerase (Q9BV20; by sequence model)
- Hordeum vulgare (Barley): IDI2, Methylthioribose-1-phosphate isomerase (Q9AYT7; by sequence model)
- Klebsiella pneumoniae subsp. pneumoniae (strain ATCC 700721 / MGH 78578): mtnA, Methylthioribose-1-phosphate isomerase (A6T656; by sequence model)
- Klebsiella variicola (strain 342) (Klebsiella pneumoniae): mtnA, Methylthioribose-1-phosphate isomerase (B5XZW2; by sequence model)
- Kluyveromyces lactis (strain ATCC 8585 / CBS 2359 / DSM 70799 / NBRC 1267 / NRRL Y-1140 / WM37) (Yeast) (Candida sphaerica): MRI1, Methylthioribose-1-phosphate isomerase (Q6CQP3; by sequence model)
- Komagataella phaffii (strain GS115 / ATCC 20864) (Yeast) (Pichia pastoris): MRI1, Methylthioribose-1-phosphate isomerase (C4QYS6; by sequence model)
- Koribacter versatilis (strain Ellin345): mtnA, Methylthioribose-1-phosphate isomerase (Q1ISH2; by sequence model)
- Laccaria bicolor (strain S238N-H82 / ATCC MYA-4686) (Bicoloured deceiver) (Laccaria laccata var. bicolor): MRI1, Methylthioribose-1-phosphate isomerase (B0D0U4; by sequence model)
- Lachancea thermotolerans (strain ATCC 56472 / CBS 6340 / NRRL Y-8284) (Yeast) (Kluyveromyces thermotolerans): MRI1, Methylthioribose-1-phosphate isomerase (C5DHL1; by sequence model)
- Leishmania braziliensis: LbrM35_V2.5180, Methylthioribose-1-phosphate isomerase (A4HQ10; by sequence model)
- Leishmania infantum: LinJ36.0740, Methylthioribose-1-phosphate isomerase (A4ICE5; by sequence model)
- Leishmania major: LmjF36.4930, Methylthioribose-1-phosphate isomerase (Q4Q0R9; by sequence model)
- Leptospira biflexa serovar Patoc (strain Patoc 1 / ATCC 23582 / Paris): mtnA, Methylthioribose-1-phosphate isomerase (B0SNY3; by sequence model)
- Leptospira biflexa serovar Patoc (strain Patoc 1 / Ames): mtnA, Methylthioribose-1-phosphate isomerase (B0SFD6; by sequence model)
- Leptospira borgpetersenii serovar Hardjo-bovis (strain JB197): mtnA, Methylthioribose-1-phosphate isomerase (Q04RD6; by sequence model)
- Leptospira borgpetersenii serovar Hardjo-bovis (strain L550): mtnA, Methylthioribose-1-phosphate isomerase (Q053E2; by sequence model)
- Leptospira interrogans serogroup Icterohaemorrhagiae serovar Lai (strain 56601): mtnA, Methylthioribose-1-phosphate isomerase (Q8F2A8; by sequence model)
- Leptospira interrogans serogroup Icterohaemorrhagiae serovar copenhageni (strain Fiocruz L1-130): mtnA, Methylthioribose-1-phosphate isomerase (Q72T46; by sequence model)
- Lodderomyces elongisporus (strain ATCC 11503 / CBS 2605 / JCM 1781 / NBRC 1676 / NRRL YB-4239) (Yeast) (Saccharomyces elongisporus): MRI1, Methylthioribose-1-phosphate isomerase (A5DUX4; by sequence model)
- Magnetococcus marinus (strain ATCC BAA-1437 / JCM 17883 / MC-1): mtnA, Methylthioribose-1-phosphate isomerase (A0L909; by sequence model)
- Maridesulfovibrio salexigens (strain ATCC 14822 / DSM 2638 / NCIMB 8403 / VKM B-1763) (Desulfovibrio salexigens): mtnA, Methylthioribose-1-phosphate isomerase (C6C0F7; by sequence model)
- Marinobacter nauticus (strain ATCC 700491 / DSM 11845 / VT8) (Marinobacter aquaeolei): mtnA, Methylthioribose-1-phosphate isomerase (A1U3J9; by sequence model)
- Methanocaldococcus jannaschii (strain ATCC 43067 / DSM 2661 / JAL-1 / JCM 10045 / NBRC 100440) (Methanococcus jannaschii): MJ0454, Putative methylthioribose-1-phosphate isomerase (Q57896; by sequence model)
- Methanosarcina acetivorans (strain ATCC 35395 / DSM 2834 / JCM 12185 / C2A): MA_0076, Putative methylthioribose-1-phosphate isomerase (Q8TUJ1; by sequence model)
- Methanosphaera stadtmanae (strain ATCC 43021 / DSM 3091 / JCM 11832 / MCB-3): Msp_1023, Putative methylthioribose-1-phosphate isomerase (Q2NFJ6; by sequence model)
- Methanothermobacter thermautotrophicus (strain ATCC 29096 / DSM 1053 / JCM 10044 / NBRC 100330 / Delta H) (Methanobacterium thermoautotrophicum): MTH_1872, Putative methylthioribose-1-phosphate isomerase (O27900; by sequence model)
- Methylobacterium nodulans (strain LMG 21967 / CNCM I-2342 / ORS 2060): mtnA, Methylthioribose-1-phosphate isomerase (B8IEX1; by sequence model)
- Methylocella silvestris (strain DSM 15510 / CIP 108128 / LMG 27833 / NCIMB 13906 / BL2): mtnA, Methylthioribose-1-phosphate isomerase (B8ES44; by sequence model)
